# Convulsive Seizures
Organism: Homo sapiens
Source: DisGeNet, disease

Members (99):
- ABAT, ABCC2, ACAT1, ACHE, ADORA2A, ADRA1B, AGT, ALAD, ALPL, APEX1, APOE, ATP7A, BCHE, BDNF, CAT, CCK, CDKL5, CHAT, CHRM1, CHRNA3, CHRNA4, CHRNA5, CHRNA7, CHRNB4, CLU, CNNM2, CNR1, CRH, CYP11A1, DRD1, DRD2, DRD3, FAAH, FGF2, FOS, FOXG1, GABRA5, GAD2, GAMT, GHRL, GNB3, GRIK1, HCN1, HTR1A, HTR1B, IDH2, IFNB1, IL1B, IL6, IMPA1
- INS, KCNA2, KCNJ11, KCNQ2, LEP, LETM1, MECP2, MIB1, MPDZ, MT3, NGF, NGFR, NOS1, NOS2, NPY, NRP2, OPRK1, OPRM1, OXT, PAM, PDYN, PIGM, PLPPR1, PNKP, POLG, POMC, PRKCD, PTGS2, PVALB, RBFOX1, REST, SIGMAR1, SLC12A5, SLC17A7, SLC1A1, SLC2A1, SLC30A1, SLC6A1, SLC6A2, SLC8A1, SLC8A3, SOD2, SST, SSTR2, SYN2, TCF4, TRH, TSC1, TSC2